Text mining of the figure suggests these Homo sapiens genes: SET, C2, CD22, MAG, CD33, SYK, SRC

Caption: Illustration of the structure and diversity of Siglecs. There are two main groups of Siglecs: those that are highly conserved, as shown on the left, and a more diverse group of CD33-related Siglecs, as shown on the right. All Siglecs have an extracellular V-type Ig domain and at least one C2-type Ig domain. Many Siglecs also contain at least one cytoplasmic ITIM domain, involved in immunosuppressive signaling. The 3 Siglecs (Siglecs14/15/16) have a positive charge in their transmembrane domains, mediating association with DAP12 to activate immune responses. This causes recruitment and activation of SYK, leading to phosphorylation of protein kinases of downstream targets resulting in cell activation, while the remaining 9 Siglecs carry ITIM motifs, whose domains are phosphorylated by Src family kinases, which subsequently lead to the recruitment of SH2 domains containing phosphatases SHP-1 and/or SHP-2, which dephosphorylate downstream components of the immunostimulatory pathway, thereby inhibiting the immune response
Paper: Dysregulated Sialylation in Cancer: From Immunosuppressive Microenvironment to Siglec-Targeted Therapeutics. Yuecheng Zhang, et al. Biomolecules. 2025 Oct;15(10). PMC12564715, F3
Pathway figure: Illustration of the structure and diversity of Siglecs
